cholestanetriol 26-monooxygenase
Rhea reaction RHEA:34631

Enzyme classification: EC 1.14.15.15, cholestanetriol 26-monooxygenase
Equation: 5beta-cholestane-3alpha,7alpha,12alpha-triol + 6 reduced [adrenodoxin] + 3 O2 + 5 H(+) = (25R)-3alpha,7alpha,12alpha-trihydroxy-5beta-cholestan-26-oate + 6 oxidized [adrenodoxin] + 4 H2O
Participants:
- 5beta-cholestane-3alpha,7alpha,12alpha-triol [5β-cholestane-3α,7α,12α-triol]: CHEBI:16496; formula C27H48O3, charge 0; SMILES CC(C)CCC[C@@H](C)[C@H]1CC[C@H]2[C@@H]3[C@H](O)C[C@@H]4C[C@H](O)CC[C@]4(C)[C@H]3C[C@H](O)[C@]12C
- 6 x reduced [adrenodoxin]: GENERIC:9998; reactive part [2Fe-2S](1+) (CHEBI:33738)
- 3 x O2 [dioxygen]: CHEBI:15379; formula O2, charge 0; SMILES O=O
- 5 x H(+) [hydron]: CHEBI:15378; formula H, charge 1; SMILES [H+]
- (25R)-3alpha,7alpha,12alpha-trihydroxy-5beta-cholestan-26-oate [(25R)-3α,7α,12α-trihydroxy-5β-cholestan-26-oate]: CHEBI:58734; formula C27H45O5, charge -1; SMILES C[C@H](CCC[C@@H](C)[C@H]1CC[C@H]2[C@@H]3[C@H](O)C[C@@H]4C[C@H](O)CC[C@]4(C)[C@H]3C[C@H](O)[C@]12C)C(=O)[O-]
- 6 x oxidized [adrenodoxin]: GENERIC:9999; reactive part [2Fe-2S](2+) (CHEBI:33737)
- 4 x H2O [water]: CHEBI:15377; formula H2O, charge 0; SMILES O
Reaction SMILES (left to right): [H][C@@]12C[C@H](O)CC[C@]1(C)[C@@]1([H])C[C@H](O)[C@@]3(C)[C@@]([H])(CC[C@]3([H])[C@H](C)CCCC(C)C)[C@]1([H])[C@H](O)C2.S1[Fe]S[Fe+]1.S1[Fe]S[Fe+]1.S1[Fe]S[Fe+]1.S1[Fe]S[Fe+]1.S1[Fe]S[Fe+]1.S1[Fe]S[Fe+]1.O=O.O=O.O=O.[H+].[H+].[H+].[H+].[H+]>>[H][C@@]12C[C@H](O)CC[C@]1(C)[C@@]1([H])C[C@H](O)[C@@]3(C)[C@@]([H])(CC[C@]3([H])[C@H](C)CCC[C@@H](C)C(=O)[O-])[C@]1([H])[C@H](O)C2.S1[Fe+]S[Fe+]1.S1[Fe+]S[Fe+]1.S1[Fe+]S[Fe+]1.S1[Fe+]S[Fe+]1.S1[Fe+]S[Fe+]1.S1[Fe+]S[Fe+]1.[H]O[H].[H]O[H].[H]O[H].[H]O[H]
Status: approved, chemically balanced.
Gene Ontology function: GO:0047748 cholestanetetraol 26-dehydrogenase activity
Cross-references: MetaCyc RXN-13690; KEGG R11142
Comment: Multi-step reaction: RHEA:14373 and RHEA:40231 and RHEA:34627.

Enzymes curated in Swiss-Prot (5 proteins, 5 organisms):
- Homo sapiens (Human): CYP27A1, Sterol 26-hydroxylase, mitochondrial (Q02318; physiological direction left-to-right; experimental; PMID:11412116, PMID:1708392, PMID:2019602, PMID:9186905, PMID:9790667, PMID:7915755)
- Oryctolagus cuniculus (Rabbit): CYP27A1, Sterol 26-hydroxylase, mitochondrial (P17177; physiological direction left-to-right; experimental; PMID:2722778)
- Pseudonocardia autotrophica (Amycolata autotrophica) (Nocardia autotrophica): vdh, Vitamin D(3) 25-hydroxylase (C4B644; experimental; PMID:19450562)
- Mus musculus (Mouse): Cyp27a1, Sterol 26-hydroxylase, mitochondrial (Q9DBG1; physiological direction left-to-right; by similarity)
- Rattus norvegicus (Rat): Cyp27a1, Sterol 26-hydroxylase, mitochondrial (P17178; physiological direction left-to-right; by similarity)

Literature: PMID:19450562, PMID:11412116, PMID:1708392, PMID:8496170, PMID:9660774, PMID:2322231, PMID:2722778, PMID:6423637
